VPS33B-DT (Homo sapiens): relations recorded in Comparative Toxicogenomics Database

VPS33B-DT is affected by acrylamide [PMID 32763439]; aristolochic acid A [PMID 33212167]; bisphenol A [PMID 31715268].